Pathway figure: Overview of Snail signaling pathway that regulates cell migration in prostate cancer cells
Paper: Snail promotes cell migration through PI3K/AKT-dependent Rac1 activation as well as PI3K/AKT-independent pathways during prostate cancer progression. Veronica Henderson, et al. Cell Adh Migr. 2015 Jul-Aug;9(4):255-264. PMC4594564, Figure 7
Text mining of the figure suggests these Homo sapiens genes: MAPK3, SNAI1, AKT3, AKT2, MAPK1, SERPINB5, RAC1, EIF2AK3, AKT1

Caption: Overview of Snail signaling pathway that regulates cell migration in prostate cancer cells. Our data supports a signaling pathway in which Snail promotes cell migration via repression of maspin expression which allows for PI3K/AKT activation and subsequently Rac1 activation. An alternate pathway involves Snail activation of MAPK signaling pathway that leads to increased cell migration independent of Rac1. There may also be a positive feedback loop by which PI3K/AKT and MAPK activity can increase Snail expression.
